Reaction: H2O + L-Alanyl-p-nitroanilide <-> L-Alanine + 4-Nitroaniline (SABIO-RK)

Bacillus subtilis: bacterial leucyl aminopeptidase (EC 3.4.11.10).
  - L-Alanyl-p-nitroanilide + H2O => 4-Nitroaniline + L-Alanine; recombinant; pH 8, 30 °C; Km(L-Alanyl-p-nitroanilide) 0.01 M, kcat/Km(L-Alanyl-p-nitroanilide) 37 M^-1 s^-1, concentration(L-Alanyl-p-nitroanilide) 0.0005 to 0.014 M, kcat 0.37 s^-1
Homo sapiens: leukotriene-A4 hydrolase (EC 3.3.2.6), LTA4H (P09960). Source: Leukotriene A4 hydrolase: an anion activated peptidase (PMID 1536866).
  - H2O + L-Alanyl-p-nitroanilide => L-Alanine + 4-Nitroaniline; tissue leukocyte; rate law Michaelis-Menten; pH 7.6, 22 °C; concentration(L-Alanyl-p-nitroanilide) 0.00012 to 0.004 M, kcat/Km(L-Alanyl-p-nitroanilide) 1200 M^-1 s^-1, Km(L-Alanyl-p-nitroanilide) 0.0005 M, Vmax 8.833e-06 mol s^-1 g^-1, kcat 0.6 s^-1, concentration(unknown compound) 0.002 mg/ml
  - H2O + L-Alanyl-p-nitroanilide => 4-Nitroaniline + L-Alanine; tissue leukocyte; activated by Cl-; rate law Michaelis-Menten; pH 7.5, 22 °C; Km(L-Alanyl-p-nitroanilide) 0.0011 M, concentration(unknown compound) 0.002 mg/ml, kcat/Km(L-Alanyl-p-nitroanilide) 140 M^-1 s^-1, Vmax 2.083e-06 mol s^-1 g^-1, concentration(L-Alanyl-p-nitroanilide) 0.0004 to 0.003 M, concentration(Cl-) 0.0125 M, kcat 0.15 s^-1
  - H2O + L-Alanyl-p-nitroanilide => 4-Nitroaniline + L-Alanine; tissue leukocyte; activated by Cl-; rate law Michaelis-Menten; pH 7.5, 22 °C; concentration(L-Alanyl-p-nitroanilide) 0.0004 to 0.003 M, kcat 0.2 s^-1, concentration(unknown compound) 0.002 mg/ml, concentration(Cl-) 0.025 M, Vmax 3.333e-06 mol s^-1 g^-1, Km(L-Alanyl-p-nitroanilide) 0.0011 M, kcat/Km(L-Alanyl-p-nitroanilide) 180 M^-1 s^-1
  - H2O + L-Alanyl-p-nitroanilide => L-Alanine + 4-Nitroaniline; tissue leukocyte; activated by Cl-; rate law Michaelis-Menten; pH 7.5, 22 °C; concentration(unknown compound) 0.002 mg/ml, Vmax 5.667e-06 mol s^-1 g^-1, concentration(L-Alanyl-p-nitroanilide) 0.0004 to 0.003 M, Km(L-Alanyl-p-nitroanilide) 0.0011 M, concentration(Cl-) 0.05 M, kcat 0.4 s^-1, kcat/Km(L-Alanyl-p-nitroanilide) 360 M^-1 s^-1
  - L-Alanyl-p-nitroanilide + H2O => 4-Nitroaniline + L-Alanine; tissue leukocyte; activated by Cl-; rate law Michaelis-Menten; pH 7.5, 22 °C; concentration(L-Alanyl-p-nitroanilide) 0.0004 to 0.003 M, Vmax 8.583e-06 mol s^-1 g^-1, concentration(Cl-) 0.1 M, Km(L-Alanyl-p-nitroanilide) 0.0011 M, kcat/Km(L-Alanyl-p-nitroanilide) 550 M^-1 s^-1, kcat 0.6 s^-1, concentration(unknown compound) 0.002 mg/ml
  - L-Alanyl-p-nitroanilide + H2O => L-Alanine + 4-Nitroaniline; tissue leukocyte; activated by Cl-; rate law Michaelis-Menten; pH 7.5, 22 °C; concentration(unknown compound) 0.002 mg/ml, kcat 0.7 s^-1, kcat/Km(L-Alanyl-p-nitroanilide) 780 M^-1 s^-1, concentration(L-Alanyl-p-nitroanilide) 0.0004 to 0.003 M, Vmax 9.667e-06 mol s^-1 g^-1, Km(L-Alanyl-p-nitroanilide) 0.0009 M, concentration(Cl-) 0.2 M
  - L-Alanyl-p-nitroanilide + H2O => L-Alanine + 4-Nitroaniline; tissue leukocyte; activated by Thiocyanate; rate law Michaelis-Menten; pH 7.5, 22 °C; concentration(L-Alanyl-p-nitroanilide) 0.0004 to 0.003 M, concentration(unknown compound) 0.002 mg/ml, Km(L-Alanyl-p-nitroanilide) 0.0011 M, Vmax 9.25e-06 mol s^-1 g^-1, concentration(Thiocyanate) 0.0125 M, kcat 0.6 s^-1, kcat/Km(L-Alanyl-p-nitroanilide) 550 M^-1 s^-1
  - L-Alanyl-p-nitroanilide + H2O => L-Alanine + 4-Nitroaniline; tissue leukocyte; activated by Thiocyanate; rate law Michaelis-Menten; pH 7.5, 22 °C; Vmax 1.692e-05 mol s^-1 g^-1, Km(L-Alanyl-p-nitroanilide) 0.0013 M, kcat/Km(L-Alanyl-p-nitroanilide) 920 M^-1 s^-1, concentration(unknown compound) 0.002 mg/ml, concentration(L-Alanyl-p-nitroanilide) 0.0004 to 0.003 M, kcat 1.2 s^-1, concentration(Thiocyanate) 0.025 M
  - H2O + L-Alanyl-p-nitroanilide => 4-Nitroaniline + L-Alanine; tissue leukocyte; activated by Thiocyanate; rate law Michaelis-Menten; pH 7.5, 22 °C; Vmax 2.383e-05 mol s^-1 g^-1, concentration(L-Alanyl-p-nitroanilide) 0.0004 to 0.003 M, Km(L-Alanyl-p-nitroanilide) 0.0011 M, kcat/Km(L-Alanyl-p-nitroanilide) 1550 M^-1 s^-1, kcat 1.7 s^-1, concentration(Thiocyanate) 0.05 M, concentration(unknown compound) 0.002 mg/ml
  - H2O + L-Alanyl-p-nitroanilide => 4-Nitroaniline + L-Alanine; tissue leukocyte; activated by Thiocyanate; rate law Michaelis-Menten; pH 7.5, 22 °C; concentration(L-Alanyl-p-nitroanilide) 0.0004 to 0.003 M, kcat 2.3 s^-1, concentration(unknown compound) 0.002 mg/ml, Vmax 3.267e-05 mol s^-1 g^-1, kcat/Km(L-Alanyl-p-nitroanilide) 1770 M^-1 s^-1, Km(L-Alanyl-p-nitroanilide) 0.0013 M, concentration(Thiocyanate) 0.1 M
  - H2O + L-Alanyl-p-nitroanilide => L-Alanine + 4-Nitroaniline; tissue leukocyte; activated by Thiocyanate; rate law Michaelis-Menten; pH 7.5, 22 °C; Km(L-Alanyl-p-nitroanilide) 0.0013 M, concentration(L-Alanyl-p-nitroanilide) 0.0004 to 0.003 M, Vmax 3.483e-05 mol s^-1 g^-1, kcat 2.4 s^-1, kcat/Km(L-Alanyl-p-nitroanilide) 1850 M^-1 s^-1, concentration(Thiocyanate) 0.2 M, concentration(unknown compound) 0.002 mg/ml
  - H2O + L-Alanyl-p-nitroanilide => L-Alanine + 4-Nitroaniline; tissue leukocyte; activated by Cl-
  - H2O + L-Alanyl-p-nitroanilide => 4-Nitroaniline + L-Alanine; tissue leukocyte; activated by Thiocyanate
Homo sapiens: leukotriene-A4 hydrolase (EC 3.3.2.6), LTA4H (P09960). Source: Structure-based dissection of the active site chemistry of leukotriene A4 hydrolase: implications for M1 aminopeptidases and inhibitor design (PMID 18804029).
  - H2O + L-Alanyl-p-nitroanilide => 4-Nitroaniline + L-Alanine; cofactor Zn2+; rate law Michaelis-Menten; recombinant; pH 7.5, 22 °C; concentration(unknown compound) 0.004 mg/ml, Km(L-Alanyl-p-nitroanilide) 0.0019 ± 0.0003 M, kcat 1.7 ± 0.2 s^-1, concentration(L-Alanyl-p-nitroanilide) 0.000125 to 0.0096 M
  - L-Alanyl-p-nitroanilide + H2O => L-Alanine + 4-Nitroaniline; cofactor Zn2+
  - H2O + L-Alanyl-p-nitroanilide => 4-Nitroaniline + L-Alanine; cofactor Zn2+
  - L-Alanyl-p-nitroanilide + H2O => L-Alanine + 4-Nitroaniline; inhibited by ((S)-2-((S)-2-(2-(((R)-1-Aminoethyl)(hydroxy)phosphoryl)acetamido)-3-(biphenyl-4-yl)propanamido)propanoic acid); cofactor Zn2+; rate law Inhibition; recombinant; pH 7.5, 22 °C; concentration(L-Alanyl-p-nitroanilide) 0.0014 M, Ki(((S)-2-((S)-2-(2-(((R)-1-Aminoethyl)(hydroxy)phosphoryl)acetamido)-3-(biphenyl-4-yl)propanamido)propanoic acid)) 2e-08 ± 4e-09 M, concentration(unknown compound) 5.8e-08 M, concentration(((S)-2-((S)-2-(2-(((R)-1-Aminoethyl)(hydroxy)phosphoryl)acetamido)-3-(biphenyl-4-yl)propanamido)propanoic acid)) 5e-08 ± 4e-06 M, rate const. 0.00016 ± 2e-05 s^-1, rate const. 8100 ± 700 M^-1 s^-1
  - L-Alanyl-p-nitroanilide + H2O => L-Alanine + 4-Nitroaniline; inhibited by ((S)-2-((S)-2-(2-(((R)-1-Amino-2-phenylethyl)(hydroxy)phosphoryl)acetamido)-3-phenylpropanamido)-3-phenylpropanoic acid); cofactor Zn2+; rate law Inhibition; recombinant; pH 7.5, 22 °C; rate const. 0.00073 ± 0.0001 s^-1, concentration(unknown compound) 5.8e-08 M, concentration(L-Alanyl-p-nitroanilide) 0.0014 M, Ki(((S)-2-((S)-2-(2-(((R)-1-Amino-2-phenylethyl)(hydroxy)phosphoryl)acetamido)-3-phenylpropanamido)-3-phenylpropanoic acid)) 6.5e-09 ± 1e-09 M, rate const. 1.12e+05 ± 4000 M^-1 s^-1, concentration(((S)-2-((S)-2-(2-(((R)-1-Amino-2-phenylethyl)(hydroxy)phosphoryl)acetamido)-3-phenylpropanamido)-3-phenylpropanoic acid)) 5e-08 ± 4e-06 M
Homo sapiens: leukotriene-A4 hydrolase (EC 3.3.2.6), LTA4H (P09960). Source: Chemical modification of leukotriene A4 hydrolase. Indications for essential tyrosyl and arginyl residues at the active site (PMID 7893649).
  - H2O + L-Alanyl-p-nitroanilide => 4-Nitroaniline + L-Alanine; cofactor Zn2+; rate law Michaelis-Menten; recombinant; pH 7.5, 25 °C; concentration(L-Alanyl-p-nitroanilide) 0.0001 to 0.004 M, concentration(unknown compound) 0.00276 mg/ml, Vmax 6.767e-06 mol s^-1 g^-1, Km(L-Alanyl-p-nitroanilide) 0.00047 M
  - L-Alanyl-p-nitroanilide + H2O => 4-Nitroaniline + L-Alanine; activated by Methyl methanethiolsulfonate; cofactor Zn2+; rate law Michaelis-Menten; recombinant; pH 7.5, 25 °C; concentration(unknown compound) 0.00276 mg/ml, Km(L-Alanyl-p-nitroanilide) 0.00047 M, concentration(Methyl methanethiolsulfonate) 0.001 M, concentration(L-Alanyl-p-nitroanilide) 0.0001 to 0.004 M, Vmax 2.398e-05 mol s^-1 g^-1
  - L-Alanyl-p-nitroanilide + H2O => 4-Nitroaniline + L-Alanine; activated by Cl-; cofactor Zn2+; rate law Michaelis-Menten; recombinant; pH 7.5, 25 °C; concentration(L-Alanyl-p-nitroanilide) 0.001 M, Km(Cl-) 0.118 M, concentration(unknown compound) 0.00276 mg/ml, concentration(Cl-) 0.05 to 0.4 M, Vmax 8.467e-06 mol s^-1 g^-1
  - L-Alanyl-p-nitroanilide + H2O => 4-Nitroaniline + L-Alanine; activated by Cl-, Methyl methanethiolsulfonate; cofactor Zn2+; rate law Michaelis-Menten; recombinant; pH 7.5, 25 °C; concentration(unknown compound) 0.00276 mg/ml, Vmax 1.78e-05 mol s^-1 g^-1, Km(Cl-) 0.037 M, concentration(Cl-) 0.05 to 0.4 M, concentration(Methyl methanethiolsulfonate) 0.001 M, concentration(L-Alanyl-p-nitroanilide) 0.001 M
  - L-Alanyl-p-nitroanilide + H2O => L-Alanine + 4-Nitroaniline; inhibited by Dimethylglyoxal; cofactor Zn2+
  - H2O + L-Alanyl-p-nitroanilide => L-Alanine + 4-Nitroaniline; inhibited by Dimethylglyoxal; cofactor Zn2+
Saccharomyces cerevisiae: leukotriene-A4 hydrolase (EC 3.3.2.6), LAP2 (Q10740). Source: Cloning and characterization of a bifunctional leukotriene A(4) hydrolase from Saccharomyces cerevisiae (PMID 10574934).
  - L-Alanyl-p-nitroanilide + H2O => 4-Nitroaniline + L-Alanine; cofactor Zn2+; recombinant; pH 7.5, 22 °C; kcat/Km(L-Alanyl-p-nitroanilide) 130 ± 30 M^-1 s^-1, Vmax 4e-06 ± 2.833e-06 mol s^-1 g^-1, Km(L-Alanyl-p-nitroanilide) 0.002 ± 0.001 M
  - L-Alanyl-p-nitroanilide + H2O => L-Alanine + 4-Nitroaniline; cofactor Zn2+
  - L-Alanyl-p-nitroanilide + H2O => 4-Nitroaniline + L-Alanine; activated by Leukotriene A4; cofactor Zn2+
Streptomyces griseus: aminopeptidase S (EC 3.4.11.24), SGR_5809 (P80561). Source: Specificity of Streptomyces griseus aminopeptidase and modulation of activity by divalent metal ion binding and substitution (PMID 8444149).
  - H2O + L-Alanyl-p-nitroanilide => L-Alanine + 4-Nitroaniline; activated by Ca2+; cofactor Zn2+; rate law Michaelis-Menten; pH 8, 30 °C; kcat 1.71 ± 0.1 s^-1, concentration(unknown compound) 1.3e-07 M, concentration(Ca2+) 0.001 M, concentration(Zn2+) 2.08 ± 0.09 g/mol, concentration(L-Alanyl-p-nitroanilide) 0.0002 to 0.02 M, Km(L-Alanyl-p-nitroanilide) 0.00408 ± 0.00022 M, kcat/Km(L-Alanyl-p-nitroanilide) 421 ± 39 M^-1 s^-1
  - L-Alanyl-p-nitroanilide + H2O => 4-Nitroaniline + L-Alanine; activated by Ca2+; cofactor Zn2+; rate law Michaelis-Menten; pH 8, 30 °C; concentration(unknown compound) 1e-07 M, concentration(Ca2+) 0.001 M, concentration(L-Alanyl-p-nitroanilide) 0.0002 to 0.02 M, kcat/Km(L-Alanyl-p-nitroanilide) 420 ± 14 M^-1 s^-1, concentration(Zn2+) 1.9 mol/mol, Km(L-Alanyl-p-nitroanilide) 0.00409 ± 7e-05 M, kcat 1.72 ± 0.03 s^-1
  - H2O + L-Alanyl-p-nitroanilide => L-Alanine + 4-Nitroaniline; activated by Ca2+; cofactor Mn2+; rate law Michaelis-Menten; pH 8, 30 °C; concentration(Mn2+) 3 mol/mol, kcat 1.54 ± 0.18 s^-1, concentration(L-Alanyl-p-nitroanilide) 0.0004 to 0.02 M, Km(L-Alanyl-p-nitroanilide) 0.00375 ± 0.00036 M, kcat/Km(L-Alanyl-p-nitroanilide) 410 ± 14 M^-1 s^-1, concentration(Ca2+) 0.001 M, concentration(unknown compound) 1e-07 M
  - H2O + L-Alanyl-p-nitroanilide => 4-Nitroaniline + L-Alanine; activated by Ca2+; cofactor Co2+; rate law Michaelis-Menten; pH 8, 30 °C; concentration(Ca2+) 0.001 M, kcat/Km(L-Alanyl-p-nitroanilide) 2.232e+04 ± 3020 M^-1 s^-1, concentration(unknown compound) 1.3e-08 M, concentration(L-Alanyl-p-nitroanilide) 0.0002 to 0.02 M, kcat 38.55 ± 2.36 s^-1, Km(L-Alanyl-p-nitroanilide) 0.00174 ± 0.00015 M, concentration(Co2+) 15 mol/mol